Glycerol degradation via glycerol kinase pathway in Rhodopseudomonas palustris (strain BisA53)

Class: Polyol metabolism

Sub-pathway: sn-glycerol 3-phosphate from glycerol
Step 1 of 1: Glycerol kinase, gene glpK (RPE_3774), UniProt Q07K31, EC 2.7.1.30
  glycerol + ATP = sn-glycerol 3-phosphate + ADP + H(+) [RHEA:21644]
  Regulation: Inhibited by fructose 1,6-bisphosphate (FBP).
  Evidence for the pathway: by sequence model
